Organism: Escherichia coli (strain K12)

Sub-pathway: pyridoxal 5'-phosphate from pyridoxal
Step 1 of 1: Pyridoxine/pyridoxal/pyridoxamine kinase, gene pdxK (b2418), UniProt P40191, EC 2.7.1.35
  pyridoxal + ATP = pyridoxal 5'-phosphate + ADP + H(+) [RHEA:10224] PMID:15249053, PMID:9537380
  pyridoxine + ATP = pyridoxine 5'-phosphate + ADP + H(+) [RHEA:25108] PMID:15249053, PMID:9537380
  pyridoxamine + ATP = pyridoxamine 5'-phosphate + ADP + H(+) [RHEA:25104] PMID:15249053
  Cofactors: Zn(2+), Mg(2+)
  Regulation: Is activated by the monovalent cation potassium.
  Function: B6-vitamer kinase involved in the salvage pathway of pyridoxal 5'-phosphate (PLP). Catalyzes the phosphorylation of pyridoxine (PN), pyridoxal (PL), and pyridoxamine (PM), forming their respective 5'-phosphorylated esters, i.e. PNP, PLP and PMP.
  Evidence for the pathway: experimental (PMID:9537380)
Step 1 of 1: Pyridoxal kinase PdxY, gene pdxY (b1636), UniProt P77150, EC 2.7.1.35
  pyridoxal + ATP = pyridoxal 5'-phosphate + ADP + H(+) [RHEA:10224] PMID:15249053, PMID:9537380
  Cofactors: Mg(2+)
  Function: Pyridoxal kinase involved in the salvage pathway of pyridoxal 5'-phosphate (PLP). Catalyzes the phosphorylation of pyridoxal to PLP in vivo, but shows very low activity compared to PdxK. Displays a low level of pyridoxine kinase activity when overexpressed, which is however not physiologically relevant.
  Evidence for the pathway: experimental (PMID:9537380)

Sub-pathway: pyridoxamine 5'-phosphate from pyridoxamine
Step 1 of 1: Pyridoxine/pyridoxal/pyridoxamine kinase, gene pdxK (b2418), UniProt P40191, EC 2.7.1.35
  pyridoxal + ATP = pyridoxal 5'-phosphate + ADP + H(+) [RHEA:10224] PMID:15249053, PMID:9537380
  pyridoxine + ATP = pyridoxine 5'-phosphate + ADP + H(+) [RHEA:25108] PMID:15249053, PMID:9537380
  pyridoxamine + ATP = pyridoxamine 5'-phosphate + ADP + H(+) [RHEA:25104] PMID:15249053
  Cofactors: Zn(2+), Mg(2+)
  Regulation: Is activated by the monovalent cation potassium.
  Evidence for the pathway: curator inference (PMID:15249053)

Sub-pathway: pyridoxal 5'-phosphate from pyridoxamine 5'-phosphate
Step 1 of 1: Pyridoxine/pyridoxamine 5'-phosphate oxidase, gene pdxH (b1638), UniProt P0AFI7, EC 1.4.3.5
  pyridoxamine 5'-phosphate + O2 + H2O = pyridoxal 5'-phosphate + H2O2 + NH4(+) [RHEA:15817] PMID:11786019, PMID:7860596, PMID:9693059
  pyridoxine 5'-phosphate + O2 = pyridoxal 5'-phosphate + H2O2 [RHEA:15149] PMID:11786019, PMID:7860596, PMID:9693059
  Cofactors: FMN

Sub-pathway: pyridoxine 5'-phosphate from pyridoxine
Step 1 of 1: Pyridoxine/pyridoxal/pyridoxamine kinase, gene pdxK (b2418), UniProt P40191, EC 2.7.1.35
  pyridoxal + ATP = pyridoxal 5'-phosphate + ADP + H(+) [RHEA:10224] PMID:15249053, PMID:9537380
  pyridoxine + ATP = pyridoxine 5'-phosphate + ADP + H(+) [RHEA:25108] PMID:15249053, PMID:9537380
  pyridoxamine + ATP = pyridoxamine 5'-phosphate + ADP + H(+) [RHEA:25104] PMID:15249053
  Cofactors: Zn(2+), Mg(2+)
  Regulation: Is activated by the monovalent cation potassium.
  Function: B6-vitamer kinase involved in the salvage pathway of pyridoxal 5'-phosphate (PLP). Catalyzes the phosphorylation of pyridoxine (PN), pyridoxal (PL), and pyridoxamine (PM), forming their respective 5'-phosphorylated esters, i.e. PNP, PLP and PMP.
  Evidence for the pathway: experimental (PMID:9537380)

Sub-pathway: pyridoxal 5'-phosphate from pyridoxine 5'-phosphate
Step 1 of 1: Pyridoxine/pyridoxamine 5'-phosphate oxidase, gene pdxH (b1638), UniProt P0AFI7, EC 1.4.3.5
  pyridoxamine 5'-phosphate + O2 + H2O = pyridoxal 5'-phosphate + H2O2 + NH4(+) [RHEA:15817] PMID:11786019, PMID:7860596, PMID:9693059
  pyridoxine 5'-phosphate + O2 = pyridoxal 5'-phosphate + H2O2 [RHEA:15149] PMID:11786019, PMID:7860596, PMID:9693059
  Cofactors: FMN
  Function: Catalyzes the oxidation of either pyridoxine 5'-phosphate (PNP) or pyridoxamine 5'-phosphate (PMP) into pyridoxal 5'-phosphate (PLP).

Pathway: pyridoxal 5'-phosphate salvage (cofactor metabolism) in Escherichia coli (strain K12).
